ADAM6 (Homo sapiens): relations recorded in Comparative Toxicogenomics Database

ADAM6 is affected by benzo[a]pyrene [PMID 27901495].